Regulator: SOX11 (SRY-box transcription factor 11)
Species: Homo sapiens
Database: CollecTRI2
Regulator class: DNA-binding transcription factor
Content: signed links from curated resources and from text mining of abstracts (ExTRI2); counts in brackets are statements of an increase or a decrease

Activated targets (45):
- SNAI2 (snail family transcriptional repressor 2): ExTRI2 (2 up, 0 down); PMID 32043610
- PDGFA (platelet derived growth factor subunit A): ExTRI2 (2 up, 0 down); PMID 25092176
- RUNX2 (RUNX family transcription factor 2): ExTRI2; PMID 25466891
- HILPDA (hypoxia inducible lipid droplet associated): ExTRI2, GOA; PMID 21124928
- CXCR4 (C-X-C motif chemokine receptor 4): ExTRI2 (2 up, 0 down); PMID 28533307, 25466891
- MUC5AC (mucin 5AC, oligomeric mucus/gel-forming): ExTRI2 (2 up, 0 down); PMID 36571426
- PTK2 (protein tyrosine kinase 2): ExTRI2 (7 up, 0 down); PMID 33236128, 28533307, 30879763
- ZIC1 (Zic family zinc finger 1): ExTRI2; PMID 30264483
- DCX (doublecortin): ExTRI2; PMID 24589730
- CTNNB1 (catenin beta 1): ExTRI2; PMID 30617615
- ARPC3 (actin related protein 2/3 complex subunit 3): ExTRI2; PMID 17055661
- CD70 (CD70 molecule): ExTRI2; PMID 34189576
- NES (nestin): ExTRI2 (2 up, 0 down); PMID 15456859, 24589730
- NEUROD1 (neuronal differentiation 1): ExTRI2; PMID 26203155
- BDNF (brain derived neurotrophic factor): ExTRI2, NTNU Curated; PMID 22331573, 24589730
- PAX6 (paired box 6): ExTRI2; PMID 18423449
- GDF5 (growth differentiation factor 5): ExTRI2, NTNU Curated (2 up, 0 down); PMID 23356643, 35938035
- SPAST (spastin): ExTRI2, TRRUST, SIGNOR, NTNU Curated (5 up, 0 down); PMID 22574173
- FEZF2 (FEZ family zinc finger 2): ExTRI2; PMID 22678282
- MIR17HG (miR-17-92a-1 cluster host gene): ExTRI2; PMID 38050664
- BMP7 (bone morphogenetic protein 7): ExTRI2; PMID 18423449
- AKT1 (AKT serine/threonine kinase 1): ExTRI2 (2 up, 0 down); PMID 33236128
- NLK (nemo like kinase): ExTRI2; PMID 30517979
- DKK1 (dickkopf Wnt signaling pathway inhibitor 1): ExTRI2; PMID 27430213
- ADAMTS4 (ADAM metallopeptidase with thrombospondin type 1 motif 4): ExTRI2; PMID 30016600
- POSTN (periostin): ExTRI2 (2 up, 0 down); PMID 36584910, 30076218
- GFRA1 (GDNF family receptor alpha 1): ExTRI2; PMID 29746989
- JUN (Jun proto-oncogene, AP-1 transcription factor subunit): ExTRI2; PMID 33662665
- SOX2 (SRY-box transcription factor 2): ExTRI2; PMID 32346881
- PAX5 (paired box 5): ExTRI2, NTNU Curated; PMID 23321250
- FSHB (follicle stimulating hormone subunit beta): ExTRI2; PMID 10554315
- TANK (TRAF family member associated NFKB activator): ExTRI2, NTNU Curated (2 up, 0 down); PMID 23201825
- DBN1 (drebrin 1): ExTRI2, GOA; PMID 21124928
- GFRA3 (GDNF family receptor alpha 3): ExTRI2; PMID 29746989
- TNF (tumor necrosis factor): ExTRI2 (2 up, 0 down); PMID 31078342
- SETMAR (SET and mariner transposase domain methyltransferase): ExTRI2, GOA; PMID 21124928
- CCNB1 (cyclin B1): ExTRI2; PMID 32346881
- CCND1 (cyclin D1): ExTRI2; PMID 19801969
- CCL26 (C-C motif chemokine ligand 26): ExTRI2; PMID 30076218
- CATSPER1 (cation channel sperm associated 1): ExTRI2 (2 up, 0 down); PMID 35305240
- GNRH1 (gonadotropin releasing hormone 1): ExTRI2; PMID 21527504
- ADAMTS5 (ADAM metallopeptidase with thrombospondin type 1 motif 5): ExTRI2 (2 up, 0 down); PMID 30016600
- MSI2 (musashi RNA binding protein 2): ExTRI2 (3 up, 0 down); PMID 36509891
- ALK (ALK receptor tyrosine kinase): ExTRI2; PMID 28193280
- DSPP (dentin sialophosphoprotein): ExTRI2; PMID 35965082

Repressed targets (10):
- VIM (vimentin): ExTRI2; PMID 32971115
- CASP6 (caspase 6): ExTRI2; PMID 26505998
- ESR1 (estrogen receptor 1): ExTRI2; PMID 32043610
- MIR34A (microRNA 34a): ExTRI2; PMID 34024195
- GDNF (glial cell derived neurotrophic factor): ExTRI2; PMID 29459093
- BNIP3 (BCL2 interacting protein 3): ExTRI2; PMID 17055661
- PLAGL1 (PLAG1 like zinc finger 1): ExTRI2, GEREDB (0 up, 4 down); PMID 19808959, 20879984
- PRDM1 (PR/SET domain 1): ExTRI2 (0 up, 2 down); PMID 23321250, 26360498
- XBP1 (X-box binding protein 1): ExTRI2; PMID 26360498
- SDCCAG8 (SHH signaling and ciliogenesis regulator SDCCAG8): ExTRI2 (2 up, 1 down); PMID 30922366

Targets with no sign in the literature, given a positive sign by the database's default rules (18):
- TLR4 (toll like receptor 4): ExTRI2; PMID 31173278
- HDAC2 (histone deacetylase 2): ExTRI2; PMID 36882421
- MSX2 (msh homeobox 2): ExTRI2; PMID 15183730
- ENPP2 (ectonucleotide pyrophosphatase/phosphodiesterase 2): ExTRI2; PMID 21880559
- FSCN1 (fascin actin-bundling protein 1): ExTRI2; PMID 31492871
- TUBB3 (tubulin beta 3 class III): ExTRI2, TRRUST, GEREDB, NTNU Curated; PMID 21124928
- PRUNE1 (prune exopolyphosphatase 1): ExTRI2; PMID 37666675
- BCL6 (BCL6 transcription repressor): ExTRI2; PMID 26710884
- FGF9 (fibroblast growth factor 9): ExTRI2; PMID 26826126
- KDM1A (lysine demethylase 1A): ExTRI2; PMID 36882421
- NOS2 (nitric oxide synthase 2): ExTRI2; PMID 31173278
- WNT4 (Wnt family member 4): NTNU Curated; PMID 22465478
- TEAD2 (TEA domain transcription factor 2): ExTRI2, NTNU Curated; PMID 21124928
- MYCN (MYCN proto-oncogene, bHLH transcription factor): ExTRI2; PMID 35368699
- MYC (MYC proto-oncogene, bHLH transcription factor): ExTRI2; PMID 36450980, 10260031
- GATA6 (GATA binding protein 6): ExTRI2; PMID 33559812
- CBX2 (chromobox 2): ExTRI2; PMID 36882421
- MYB (MYB proto-oncogene, transcription factor): ExTRI2; PMID 36882421
